EFNB3
Type: protein
Organism: Homo sapiens
Identifier: Q15768
Protein name: Ephrin-B3

Targets:
EFNB3 up-regulates EPHA4 by binding. PMID 9330863
EFNB3 up-regulates EPHB3 by binding. PMID 9484836, PMID 9330863